PCB 180 (part 6 of 17)
Mus musculus, Comparative Toxicogenomics Database, MeSH C410127

- [2,4,4'-trichlorobiphenyl co-treated with 2,5,2',5'-tetrachlorobiphenyl co-treated with 2,4,5,2',5'-pentachlorobiphenyl co-treated with 2,2',3',4,4',5-hexachlorobiphenyl co-treated with 2,4,5,2',4',5'-hexachlorobiphenyl co-treated with PCB 180] results in decreased expression of FGF1 mRNA (PMID 25510870)
- [2,4,4'-trichlorobiphenyl co-treated with 2,5,2',5'-tetrachlorobiphenyl co-treated with 2,4,5,2',5'-pentachlorobiphenyl co-treated with 2,2',3',4,4',5-hexachlorobiphenyl co-treated with 2,4,5,2',4',5'-hexachlorobiphenyl co-treated with PCB 180] results in decreased expression of FGF12 mRNA (PMID 25510870)
- [2,4,4'-trichlorobiphenyl co-treated with 2,5,2',5'-tetrachlorobiphenyl co-treated with 2,4,5,2',5'-pentachlorobiphenyl co-treated with 2,2',3',4,4',5-hexachlorobiphenyl co-treated with 2,4,5,2',4',5'-hexachlorobiphenyl co-treated with PCB 180] results in decreased expression of FGF14 mRNA (PMID 25510870)
- [2,4,4'-trichlorobiphenyl co-treated with 2,5,2',5'-tetrachlorobiphenyl co-treated with 2,4,5,2',5'-pentachlorobiphenyl co-treated with 2,2',3',4,4',5-hexachlorobiphenyl co-treated with 2,4,5,2',4',5'-hexachlorobiphenyl co-treated with PCB 180] results in decreased expression of FGF21 mRNA (PMID 25510870)
- [2,4,4'-trichlorobiphenyl co-treated with 2,5,2',5'-tetrachlorobiphenyl co-treated with 2,4,5,2',5'-pentachlorobiphenyl co-treated with 2,2',3',4,4',5-hexachlorobiphenyl co-treated with 2,4,5,2',4',5'-hexachlorobiphenyl co-treated with PCB 180] results in increased expression of FGF3 mRNA (PMID 25510870)
- [2,4,4'-trichlorobiphenyl co-treated with 2,5,2',5'-tetrachlorobiphenyl co-treated with 2,4,5,2',5'-pentachlorobiphenyl co-treated with 2,2',3',4,4',5-hexachlorobiphenyl co-treated with 2,4,5,2',4',5'-hexachlorobiphenyl co-treated with PCB 180] results in decreased expression of FGF6 mRNA (PMID 25510870)
- [2,4,4'-trichlorobiphenyl co-treated with 2,5,2',5'-tetrachlorobiphenyl co-treated with 2,4,5,2',5'-pentachlorobiphenyl co-treated with 2,2',3',4,4',5-hexachlorobiphenyl co-treated with 2,4,5,2',4',5'-hexachlorobiphenyl co-treated with PCB 180] results in decreased expression of FGF7 mRNA (PMID 25510870)
- [2,4,4'-trichlorobiphenyl co-treated with 2,5,2',5'-tetrachlorobiphenyl co-treated with 2,4,5,2',5'-pentachlorobiphenyl co-treated with 2,2',3',4,4',5-hexachlorobiphenyl co-treated with 2,4,5,2',4',5'-hexachlorobiphenyl co-treated with PCB 180] results in decreased expression of FGGY mRNA (PMID 25510870)
- [2,4,4'-trichlorobiphenyl co-treated with 2,5,2',5'-tetrachlorobiphenyl co-treated with 2,4,5,2',5'-pentachlorobiphenyl co-treated with 2,2',3',4,4',5-hexachlorobiphenyl co-treated with 2,4,5,2',4',5'-hexachlorobiphenyl co-treated with PCB 180] results in decreased expression of FHIP1A mRNA (PMID 25510870)
- [2,4,4'-trichlorobiphenyl co-treated with 2,5,2',5'-tetrachlorobiphenyl co-treated with 2,4,5,2',5'-pentachlorobiphenyl co-treated with 2,2',3',4,4',5-hexachlorobiphenyl co-treated with 2,4,5,2',4',5'-hexachlorobiphenyl co-treated with PCB 180] results in increased expression of FIGNL1 mRNA (PMID 25510870)
- [2,4,4'-trichlorobiphenyl co-treated with 2,5,2',5'-tetrachlorobiphenyl co-treated with 2,4,5,2',5'-pentachlorobiphenyl co-treated with 2,2',3',4,4',5-hexachlorobiphenyl co-treated with 2,4,5,2',4',5'-hexachlorobiphenyl co-treated with PCB 180] results in increased expression of FITM1 mRNA (PMID 25510870)
- [2,4,4'-trichlorobiphenyl co-treated with 2,5,2',5'-tetrachlorobiphenyl co-treated with 2,4,5,2',5'-pentachlorobiphenyl co-treated with 2,2',3',4,4',5-hexachlorobiphenyl co-treated with 2,4,5,2',4',5'-hexachlorobiphenyl co-treated with PCB 180] results in decreased expression of FKBP1A mRNA (PMID 25510870)
- [2,4,4'-trichlorobiphenyl co-treated with 2,5,2',5'-tetrachlorobiphenyl co-treated with 2,4,5,2',5'-pentachlorobiphenyl co-treated with 2,2',3',4,4',5-hexachlorobiphenyl co-treated with 2,4,5,2',4',5'-hexachlorobiphenyl co-treated with PCB 180] results in increased expression of FLNA mRNA (PMID 25510870)
- [2,4,4'-trichlorobiphenyl co-treated with 2,5,2',5'-tetrachlorobiphenyl co-treated with 2,4,5,2',5'-pentachlorobiphenyl co-treated with 2,2',3',4,4',5-hexachlorobiphenyl co-treated with 2,4,5,2',4',5'-hexachlorobiphenyl co-treated with PCB 180] results in increased expression of FLT1 mRNA (PMID 25510870)
- [2,4,4'-trichlorobiphenyl co-treated with 2,5,2',5'-tetrachlorobiphenyl co-treated with 2,4,5,2',5'-pentachlorobiphenyl co-treated with 2,2',3',4,4',5-hexachlorobiphenyl co-treated with 2,4,5,2',4',5'-hexachlorobiphenyl co-treated with PCB 180] results in increased expression of FN1 mRNA (PMID 25510870)
- [2,4,4'-trichlorobiphenyl co-treated with 2,5,2',5'-tetrachlorobiphenyl co-treated with 2,4,5,2',5'-pentachlorobiphenyl co-treated with 2,2',3',4,4',5-hexachlorobiphenyl co-treated with 2,4,5,2',4',5'-hexachlorobiphenyl co-treated with PCB 180] results in decreased expression of FNBP1 mRNA (PMID 25510870)
- [2,4,4'-trichlorobiphenyl co-treated with 2,5,2',5'-tetrachlorobiphenyl co-treated with 2,4,5,2',5'-pentachlorobiphenyl co-treated with 2,2',3',4,4',5-hexachlorobiphenyl co-treated with 2,4,5,2',4',5'-hexachlorobiphenyl co-treated with PCB 180] results in increased expression of FNBP1L mRNA (PMID 25510870)
- [2,4,4'-trichlorobiphenyl co-treated with 2,5,2',5'-tetrachlorobiphenyl co-treated with 2,4,5,2',5'-pentachlorobiphenyl co-treated with 2,2',3',4,4',5-hexachlorobiphenyl co-treated with 2,4,5,2',4',5'-hexachlorobiphenyl co-treated with PCB 180] results in increased expression of FNBP4 mRNA (PMID 25510870)
- [2,4,4'-trichlorobiphenyl co-treated with 2,5,2',5'-tetrachlorobiphenyl co-treated with 2,4,5,2',5'-pentachlorobiphenyl co-treated with 2,2',3',4,4',5-hexachlorobiphenyl co-treated with 2,4,5,2',4',5'-hexachlorobiphenyl co-treated with PCB 180] results in increased expression of FNDC1 mRNA (PMID 25510870)
- [2,4,4'-trichlorobiphenyl co-treated with 2,5,2',5'-tetrachlorobiphenyl co-treated with 2,4,5,2',5'-pentachlorobiphenyl co-treated with 2,2',3',4,4',5-hexachlorobiphenyl co-treated with 2,4,5,2',4',5'-hexachlorobiphenyl co-treated with PCB 180] results in decreased expression of FOLR1 mRNA (PMID 25510870)
- [2,4,4'-trichlorobiphenyl co-treated with 2,5,2',5'-tetrachlorobiphenyl co-treated with 2,4,5,2',5'-pentachlorobiphenyl co-treated with 2,2',3',4,4',5-hexachlorobiphenyl co-treated with 2,4,5,2',4',5'-hexachlorobiphenyl co-treated with PCB 180] results in decreased expression of FOXL2 mRNA (PMID 25510870)
- [2,4,4'-trichlorobiphenyl co-treated with 2,5,2',5'-tetrachlorobiphenyl co-treated with 2,4,5,2',5'-pentachlorobiphenyl co-treated with 2,2',3',4,4',5-hexachlorobiphenyl co-treated with 2,4,5,2',4',5'-hexachlorobiphenyl co-treated with PCB 180] results in increased expression of FOXM1 mRNA (PMID 25510870)
- [2,4,4'-trichlorobiphenyl co-treated with 2,5,2',5'-tetrachlorobiphenyl co-treated with 2,4,5,2',5'-pentachlorobiphenyl co-treated with 2,2',3',4,4',5-hexachlorobiphenyl co-treated with 2,4,5,2',4',5'-hexachlorobiphenyl co-treated with PCB 180] results in increased expression of FOXP1 mRNA (PMID 25510870)
- [2,4,4'-trichlorobiphenyl co-treated with 2,5,2',5'-tetrachlorobiphenyl co-treated with 2,4,5,2',5'-pentachlorobiphenyl co-treated with 2,2',3',4,4',5-hexachlorobiphenyl co-treated with 2,4,5,2',4',5'-hexachlorobiphenyl co-treated with PCB 180] results in increased expression of FOXP2 mRNA (PMID 25510870)
- [2,4,4'-trichlorobiphenyl co-treated with 2,5,2',5'-tetrachlorobiphenyl co-treated with 2,4,5,2',5'-pentachlorobiphenyl co-treated with 2,2',3',4,4',5-hexachlorobiphenyl co-treated with 2,4,5,2',4',5'-hexachlorobiphenyl co-treated with PCB 180] results in increased expression of FRMD4A mRNA (PMID 25510870)
- [2,4,4'-trichlorobiphenyl co-treated with 2,5,2',5'-tetrachlorobiphenyl co-treated with 2,4,5,2',5'-pentachlorobiphenyl co-treated with 2,2',3',4,4',5-hexachlorobiphenyl co-treated with 2,4,5,2',4',5'-hexachlorobiphenyl co-treated with PCB 180] results in increased expression of FRMPD3 mRNA (PMID 25510870)
- [2,4,4'-trichlorobiphenyl co-treated with 2,5,2',5'-tetrachlorobiphenyl co-treated with 2,4,5,2',5'-pentachlorobiphenyl co-treated with 2,2',3',4,4',5-hexachlorobiphenyl co-treated with 2,4,5,2',4',5'-hexachlorobiphenyl co-treated with PCB 180] results in decreased expression of FRMPD4 mRNA (PMID 25510870)
- [2,4,4'-trichlorobiphenyl co-treated with 2,5,2',5'-tetrachlorobiphenyl co-treated with 2,4,5,2',5'-pentachlorobiphenyl co-treated with 2,2',3',4,4',5-hexachlorobiphenyl co-treated with 2,4,5,2',4',5'-hexachlorobiphenyl co-treated with PCB 180] results in decreased expression of FRY mRNA (PMID 25510870)
- [2,4,4'-trichlorobiphenyl co-treated with 2,5,2',5'-tetrachlorobiphenyl co-treated with 2,4,5,2',5'-pentachlorobiphenyl co-treated with 2,2',3',4,4',5-hexachlorobiphenyl co-treated with 2,4,5,2',4',5'-hexachlorobiphenyl co-treated with PCB 180] results in increased expression of FRYL mRNA (PMID 25510870)
- [2,4,4'-trichlorobiphenyl co-treated with 2,5,2',5'-tetrachlorobiphenyl co-treated with 2,4,5,2',5'-pentachlorobiphenyl co-treated with 2,2',3',4,4',5-hexachlorobiphenyl co-treated with 2,4,5,2',4',5'-hexachlorobiphenyl co-treated with PCB 180] results in increased expression of FTSJ1 mRNA (PMID 25510870)
- [2,4,4'-trichlorobiphenyl co-treated with 2,5,2',5'-tetrachlorobiphenyl co-treated with 2,4,5,2',5'-pentachlorobiphenyl co-treated with 2,2',3',4,4',5-hexachlorobiphenyl co-treated with 2,4,5,2',4',5'-hexachlorobiphenyl co-treated with PCB 180] results in decreased expression of FUOM mRNA (PMID 25510870)
- [2,4,4'-trichlorobiphenyl co-treated with 2,5,2',5'-tetrachlorobiphenyl co-treated with 2,4,5,2',5'-pentachlorobiphenyl co-treated with 2,2',3',4,4',5-hexachlorobiphenyl co-treated with 2,4,5,2',4',5'-hexachlorobiphenyl co-treated with PCB 180] results in decreased expression of FUT7 mRNA (PMID 25510870)
- [2,4,4'-trichlorobiphenyl co-treated with 2,5,2',5'-tetrachlorobiphenyl co-treated with 2,4,5,2',5'-pentachlorobiphenyl co-treated with 2,2',3',4,4',5-hexachlorobiphenyl co-treated with 2,4,5,2',4',5'-hexachlorobiphenyl co-treated with PCB 180] results in decreased expression of FXYD1 mRNA (PMID 25510870)
- [2,4,4'-trichlorobiphenyl co-treated with 2,5,2',5'-tetrachlorobiphenyl co-treated with 2,4,5,2',5'-pentachlorobiphenyl co-treated with 2,2',3',4,4',5-hexachlorobiphenyl co-treated with 2,4,5,2',4',5'-hexachlorobiphenyl co-treated with PCB 180] results in increased expression of G2E3 mRNA (PMID 25510870)
- [2,4,4'-trichlorobiphenyl co-treated with 2,5,2',5'-tetrachlorobiphenyl co-treated with 2,4,5,2',5'-pentachlorobiphenyl co-treated with 2,2',3',4,4',5-hexachlorobiphenyl co-treated with 2,4,5,2',4',5'-hexachlorobiphenyl co-treated with PCB 180] results in decreased expression of GAA mRNA (PMID 25510870)
- [2,4,4'-trichlorobiphenyl co-treated with 2,5,2',5'-tetrachlorobiphenyl co-treated with 2,4,5,2',5'-pentachlorobiphenyl co-treated with 2,2',3',4,4',5-hexachlorobiphenyl co-treated with 2,4,5,2',4',5'-hexachlorobiphenyl co-treated with PCB 180] results in increased expression of GABPB1 mRNA (PMID 25510870)
- [2,4,4'-trichlorobiphenyl co-treated with 2,5,2',5'-tetrachlorobiphenyl co-treated with 2,4,5,2',5'-pentachlorobiphenyl co-treated with 2,2',3',4,4',5-hexachlorobiphenyl co-treated with 2,4,5,2',4',5'-hexachlorobiphenyl co-treated with PCB 180] results in decreased expression of GABRP mRNA (PMID 25510870)
- [2,4,4'-trichlorobiphenyl co-treated with 2,5,2',5'-tetrachlorobiphenyl co-treated with 2,4,5,2',5'-pentachlorobiphenyl co-treated with 2,2',3',4,4',5-hexachlorobiphenyl co-treated with 2,4,5,2',4',5'-hexachlorobiphenyl co-treated with PCB 180] results in decreased expression of GADL1 mRNA (PMID 25510870)
- [2,4,4'-trichlorobiphenyl co-treated with 2,5,2',5'-tetrachlorobiphenyl co-treated with 2,4,5,2',5'-pentachlorobiphenyl co-treated with 2,2',3',4,4',5-hexachlorobiphenyl co-treated with 2,4,5,2',4',5'-hexachlorobiphenyl co-treated with PCB 180] results in decreased expression of GALNS mRNA (PMID 25510870)
- [2,4,4'-trichlorobiphenyl co-treated with 2,5,2',5'-tetrachlorobiphenyl co-treated with 2,4,5,2',5'-pentachlorobiphenyl co-treated with 2,2',3',4,4',5-hexachlorobiphenyl co-treated with 2,4,5,2',4',5'-hexachlorobiphenyl co-treated with PCB 180] results in decreased expression of GALNT15 mRNA (PMID 25510870)
- [2,4,4'-trichlorobiphenyl co-treated with 2,5,2',5'-tetrachlorobiphenyl co-treated with 2,4,5,2',5'-pentachlorobiphenyl co-treated with 2,2',3',4,4',5-hexachlorobiphenyl co-treated with 2,4,5,2',4',5'-hexachlorobiphenyl co-treated with PCB 180] results in decreased expression of GALNT17 mRNA (PMID 25510870)
- [2,4,4'-trichlorobiphenyl co-treated with 2,5,2',5'-tetrachlorobiphenyl co-treated with 2,4,5,2',5'-pentachlorobiphenyl co-treated with 2,2',3',4,4',5-hexachlorobiphenyl co-treated with 2,4,5,2',4',5'-hexachlorobiphenyl co-treated with PCB 180] results in decreased expression of GALNTL6 mRNA (PMID 25510870)
- [2,4,4'-trichlorobiphenyl co-treated with 2,5,2',5'-tetrachlorobiphenyl co-treated with 2,4,5,2',5'-pentachlorobiphenyl co-treated with 2,2',3',4,4',5-hexachlorobiphenyl co-treated with 2,4,5,2',4',5'-hexachlorobiphenyl co-treated with PCB 180] results in increased expression of GALR1 mRNA (PMID 25510870)
- [2,4,4'-trichlorobiphenyl co-treated with 2,5,2',5'-tetrachlorobiphenyl co-treated with 2,4,5,2',5'-pentachlorobiphenyl co-treated with 2,2',3',4,4',5-hexachlorobiphenyl co-treated with 2,4,5,2',4',5'-hexachlorobiphenyl co-treated with PCB 180] results in decreased expression of GAPDHS mRNA (PMID 25510870)
- [2,4,4'-trichlorobiphenyl co-treated with 2,5,2',5'-tetrachlorobiphenyl co-treated with 2,4,5,2',5'-pentachlorobiphenyl co-treated with 2,2',3',4,4',5-hexachlorobiphenyl co-treated with 2,4,5,2',4',5'-hexachlorobiphenyl co-treated with PCB 180] results in increased expression of GAR1 mRNA (PMID 25510870)
- [2,4,4'-trichlorobiphenyl co-treated with 2,5,2',5'-tetrachlorobiphenyl co-treated with 2,4,5,2',5'-pentachlorobiphenyl co-treated with 2,2',3',4,4',5-hexachlorobiphenyl co-treated with 2,4,5,2',4',5'-hexachlorobiphenyl co-treated with PCB 180] results in decreased expression of GARNL3 mRNA (PMID 25510870)
- [2,4,4'-trichlorobiphenyl co-treated with 2,5,2',5'-tetrachlorobiphenyl co-treated with 2,4,5,2',5'-pentachlorobiphenyl co-treated with 2,2',3',4,4',5-hexachlorobiphenyl co-treated with 2,4,5,2',4',5'-hexachlorobiphenyl co-treated with PCB 180] results in decreased expression of GAS7 mRNA (PMID 25510870)
- [2,4,4'-trichlorobiphenyl co-treated with 2,5,2',5'-tetrachlorobiphenyl co-treated with 2,4,5,2',5'-pentachlorobiphenyl co-treated with 2,2',3',4,4',5-hexachlorobiphenyl co-treated with 2,4,5,2',4',5'-hexachlorobiphenyl co-treated with PCB 180] results in increased expression of GATA1 mRNA (PMID 25510870)
- [2,4,4'-trichlorobiphenyl co-treated with 2,5,2',5'-tetrachlorobiphenyl co-treated with 2,4,5,2',5'-pentachlorobiphenyl co-treated with 2,2',3',4,4',5-hexachlorobiphenyl co-treated with 2,4,5,2',4',5'-hexachlorobiphenyl co-treated with PCB 180] results in increased expression of GATA3 mRNA (PMID 25510870)
- [2,4,4'-trichlorobiphenyl co-treated with 2,5,2',5'-tetrachlorobiphenyl co-treated with 2,4,5,2',5'-pentachlorobiphenyl co-treated with 2,2',3',4,4',5-hexachlorobiphenyl co-treated with 2,4,5,2',4',5'-hexachlorobiphenyl co-treated with PCB 180] results in decreased expression of GATAD1 mRNA (PMID 25510870)
- [2,4,4'-trichlorobiphenyl co-treated with 2,5,2',5'-tetrachlorobiphenyl co-treated with 2,4,5,2',5'-pentachlorobiphenyl co-treated with 2,2',3',4,4',5-hexachlorobiphenyl co-treated with 2,4,5,2',4',5'-hexachlorobiphenyl co-treated with PCB 180] results in increased expression of GBP4 mRNA (PMID 25510870)
- [2,4,4'-trichlorobiphenyl co-treated with 2,5,2',5'-tetrachlorobiphenyl co-treated with 2,4,5,2',5'-pentachlorobiphenyl co-treated with 2,2',3',4,4',5-hexachlorobiphenyl co-treated with 2,4,5,2',4',5'-hexachlorobiphenyl co-treated with PCB 180] results in decreased expression of GBX1 mRNA (PMID 25510870)
- [2,4,4'-trichlorobiphenyl co-treated with 2,5,2',5'-tetrachlorobiphenyl co-treated with 2,4,5,2',5'-pentachlorobiphenyl co-treated with 2,2',3',4,4',5-hexachlorobiphenyl co-treated with 2,4,5,2',4',5'-hexachlorobiphenyl co-treated with PCB 180] results in increased expression of GDAP10 mRNA (PMID 25510870)
- [2,4,4'-trichlorobiphenyl co-treated with 2,5,2',5'-tetrachlorobiphenyl co-treated with 2,4,5,2',5'-pentachlorobiphenyl co-treated with 2,2',3',4,4',5-hexachlorobiphenyl co-treated with 2,4,5,2',4',5'-hexachlorobiphenyl co-treated with PCB 180] results in decreased expression of GDF6 mRNA (PMID 25510870)
- [2,4,4'-trichlorobiphenyl co-treated with 2,5,2',5'-tetrachlorobiphenyl co-treated with 2,4,5,2',5'-pentachlorobiphenyl co-treated with 2,2',3',4,4',5-hexachlorobiphenyl co-treated with 2,4,5,2',4',5'-hexachlorobiphenyl co-treated with PCB 180] results in increased expression of GDPD5 mRNA (PMID 25510870)
- [2,4,4'-trichlorobiphenyl co-treated with 2,5,2',5'-tetrachlorobiphenyl co-treated with 2,4,5,2',5'-pentachlorobiphenyl co-treated with 2,2',3',4,4',5-hexachlorobiphenyl co-treated with 2,4,5,2',4',5'-hexachlorobiphenyl co-treated with PCB 180] results in increased expression of GDPGP1 mRNA (PMID 25510870)
- [2,4,4'-trichlorobiphenyl co-treated with 2,5,2',5'-tetrachlorobiphenyl co-treated with 2,4,5,2',5'-pentachlorobiphenyl co-treated with 2,2',3',4,4',5-hexachlorobiphenyl co-treated with 2,4,5,2',4',5'-hexachlorobiphenyl co-treated with PCB 180] results in increased expression of GEMIN6 mRNA (PMID 25510870)
- [2,4,4'-trichlorobiphenyl co-treated with 2,5,2',5'-tetrachlorobiphenyl co-treated with 2,4,5,2',5'-pentachlorobiphenyl co-treated with 2,2',3',4,4',5-hexachlorobiphenyl co-treated with 2,4,5,2',4',5'-hexachlorobiphenyl co-treated with PCB 180] results in decreased expression of GFOD1 mRNA (PMID 25510870)
- [2,4,4'-trichlorobiphenyl co-treated with 2,5,2',5'-tetrachlorobiphenyl co-treated with 2,4,5,2',5'-pentachlorobiphenyl co-treated with 2,2',3',4,4',5-hexachlorobiphenyl co-treated with 2,4,5,2',4',5'-hexachlorobiphenyl co-treated with PCB 180] results in increased expression of GFRA2 mRNA (PMID 25510870)
- [2,4,4'-trichlorobiphenyl co-treated with 2,5,2',5'-tetrachlorobiphenyl co-treated with 2,4,5,2',5'-pentachlorobiphenyl co-treated with 2,2',3',4,4',5-hexachlorobiphenyl co-treated with 2,4,5,2',4',5'-hexachlorobiphenyl co-treated with PCB 180] results in decreased expression of GGACT mRNA (PMID 25510870)
- [2,4,4'-trichlorobiphenyl co-treated with 2,5,2',5'-tetrachlorobiphenyl co-treated with 2,4,5,2',5'-pentachlorobiphenyl co-treated with 2,2',3',4,4',5-hexachlorobiphenyl co-treated with 2,4,5,2',4',5'-hexachlorobiphenyl co-treated with PCB 180] results in decreased expression of GGNBP1 mRNA (PMID 25510870)
- [2,4,4'-trichlorobiphenyl co-treated with 2,5,2',5'-tetrachlorobiphenyl co-treated with 2,4,5,2',5'-pentachlorobiphenyl co-treated with 2,2',3',4,4',5-hexachlorobiphenyl co-treated with 2,4,5,2',4',5'-hexachlorobiphenyl co-treated with PCB 180] results in decreased expression of GGT6 mRNA (PMID 25510870)
- [2,4,4'-trichlorobiphenyl co-treated with 2,5,2',5'-tetrachlorobiphenyl co-treated with 2,4,5,2',5'-pentachlorobiphenyl co-treated with 2,2',3',4,4',5-hexachlorobiphenyl co-treated with 2,4,5,2',4',5'-hexachlorobiphenyl co-treated with PCB 180] results in increased expression of GIMAP8 mRNA (PMID 25510870)
- [2,4,4'-trichlorobiphenyl co-treated with 2,5,2',5'-tetrachlorobiphenyl co-treated with 2,4,5,2',5'-pentachlorobiphenyl co-treated with 2,2',3',4,4',5-hexachlorobiphenyl co-treated with 2,4,5,2',4',5'-hexachlorobiphenyl co-treated with PCB 180] results in increased expression of GINS1 mRNA (PMID 25510870)
- [2,4,4'-trichlorobiphenyl co-treated with 2,5,2',5'-tetrachlorobiphenyl co-treated with 2,4,5,2',5'-pentachlorobiphenyl co-treated with 2,2',3',4,4',5-hexachlorobiphenyl co-treated with 2,4,5,2',4',5'-hexachlorobiphenyl co-treated with PCB 180] results in decreased expression of GIPC2 mRNA (PMID 25510870)
- [2,4,4'-trichlorobiphenyl co-treated with 2,5,2',5'-tetrachlorobiphenyl co-treated with 2,4,5,2',5'-pentachlorobiphenyl co-treated with 2,2',3',4,4',5-hexachlorobiphenyl co-treated with 2,4,5,2',4',5'-hexachlorobiphenyl co-treated with PCB 180] results in increased expression of GLCE mRNA (PMID 25510870)
- [2,4,4'-trichlorobiphenyl co-treated with 2,5,2',5'-tetrachlorobiphenyl co-treated with 2,4,5,2',5'-pentachlorobiphenyl co-treated with 2,2',3',4,4',5-hexachlorobiphenyl co-treated with 2,4,5,2',4',5'-hexachlorobiphenyl co-treated with PCB 180] results in increased expression of GLI2 mRNA (PMID 25510870)
- [2,4,4'-trichlorobiphenyl co-treated with 2,5,2',5'-tetrachlorobiphenyl co-treated with 2,4,5,2',5'-pentachlorobiphenyl co-treated with 2,2',3',4,4',5-hexachlorobiphenyl co-treated with 2,4,5,2',4',5'-hexachlorobiphenyl co-treated with PCB 180] results in decreased expression of GLS mRNA (PMID 25510870)
- [2,4,4'-trichlorobiphenyl co-treated with 2,5,2',5'-tetrachlorobiphenyl co-treated with 2,4,5,2',5'-pentachlorobiphenyl co-treated with 2,2',3',4,4',5-hexachlorobiphenyl co-treated with 2,4,5,2',4',5'-hexachlorobiphenyl co-treated with PCB 180] results in decreased expression of GLT1D1 mRNA (PMID 25510870)
- [2,4,4'-trichlorobiphenyl co-treated with 2,5,2',5'-tetrachlorobiphenyl co-treated with 2,4,5,2',5'-pentachlorobiphenyl co-treated with 2,2',3',4,4',5-hexachlorobiphenyl co-treated with 2,4,5,2',4',5'-hexachlorobiphenyl co-treated with PCB 180] results in decreased expression of GLTP mRNA (PMID 25510870)
- [2,4,4'-trichlorobiphenyl co-treated with 2,5,2',5'-tetrachlorobiphenyl co-treated with 2,4,5,2',5'-pentachlorobiphenyl co-treated with 2,2',3',4,4',5-hexachlorobiphenyl co-treated with 2,4,5,2',4',5'-hexachlorobiphenyl co-treated with PCB 180] results in increased expression of GMEB1 mRNA (PMID 25510870)
- [2,4,4'-trichlorobiphenyl co-treated with 2,5,2',5'-tetrachlorobiphenyl co-treated with 2,4,5,2',5'-pentachlorobiphenyl co-treated with 2,2',3',4,4',5-hexachlorobiphenyl co-treated with 2,4,5,2',4',5'-hexachlorobiphenyl co-treated with PCB 180] results in decreased expression of GMPPA mRNA (PMID 25510870)
- [2,4,4'-trichlorobiphenyl co-treated with 2,5,2',5'-tetrachlorobiphenyl co-treated with 2,4,5,2',5'-pentachlorobiphenyl co-treated with 2,2',3',4,4',5-hexachlorobiphenyl co-treated with 2,4,5,2',4',5'-hexachlorobiphenyl co-treated with PCB 180] results in increased expression of GMPS mRNA (PMID 25510870)
- [2,4,4'-trichlorobiphenyl co-treated with 2,5,2',5'-tetrachlorobiphenyl co-treated with 2,4,5,2',5'-pentachlorobiphenyl co-treated with 2,2',3',4,4',5-hexachlorobiphenyl co-treated with 2,4,5,2',4',5'-hexachlorobiphenyl co-treated with PCB 180] results in decreased expression of GNAL mRNA (PMID 25510870)
- [2,4,4'-trichlorobiphenyl co-treated with 2,5,2',5'-tetrachlorobiphenyl co-treated with 2,4,5,2',5'-pentachlorobiphenyl co-treated with 2,2',3',4,4',5-hexachlorobiphenyl co-treated with 2,4,5,2',4',5'-hexachlorobiphenyl co-treated with PCB 180] results in increased expression of GNB3 mRNA (PMID 25510870)
- [2,4,4'-trichlorobiphenyl co-treated with 2,5,2',5'-tetrachlorobiphenyl co-treated with 2,4,5,2',5'-pentachlorobiphenyl co-treated with 2,2',3',4,4',5-hexachlorobiphenyl co-treated with 2,4,5,2',4',5'-hexachlorobiphenyl co-treated with PCB 180] results in decreased expression of GNG13 mRNA (PMID 25510870)
- [2,4,4'-trichlorobiphenyl co-treated with 2,5,2',5'-tetrachlorobiphenyl co-treated with 2,4,5,2',5'-pentachlorobiphenyl co-treated with 2,2',3',4,4',5-hexachlorobiphenyl co-treated with 2,4,5,2',4',5'-hexachlorobiphenyl co-treated with PCB 180] results in decreased expression of GNG7 mRNA (PMID 25510870)
- [2,4,4'-trichlorobiphenyl co-treated with 2,5,2',5'-tetrachlorobiphenyl co-treated with 2,4,5,2',5'-pentachlorobiphenyl co-treated with 2,2',3',4,4',5-hexachlorobiphenyl co-treated with 2,4,5,2',4',5'-hexachlorobiphenyl co-treated with PCB 180] results in decreased expression of GNG8 mRNA (PMID 25510870)
- [2,4,4'-trichlorobiphenyl co-treated with 2,5,2',5'-tetrachlorobiphenyl co-treated with 2,4,5,2',5'-pentachlorobiphenyl co-treated with 2,2',3',4,4',5-hexachlorobiphenyl co-treated with 2,4,5,2',4',5'-hexachlorobiphenyl co-treated with PCB 180] results in increased expression of GPC2 mRNA (PMID 25510870)
- [2,4,4'-trichlorobiphenyl co-treated with 2,5,2',5'-tetrachlorobiphenyl co-treated with 2,4,5,2',5'-pentachlorobiphenyl co-treated with 2,2',3',4,4',5-hexachlorobiphenyl co-treated with 2,4,5,2',4',5'-hexachlorobiphenyl co-treated with PCB 180] results in decreased expression of GPC5 mRNA (PMID 25510870)
- [2,4,4'-trichlorobiphenyl co-treated with 2,5,2',5'-tetrachlorobiphenyl co-treated with 2,4,5,2',5'-pentachlorobiphenyl co-treated with 2,2',3',4,4',5-hexachlorobiphenyl co-treated with 2,4,5,2',4',5'-hexachlorobiphenyl co-treated with PCB 180] results in decreased expression of GPR137C mRNA (PMID 25510870)
- [2,4,4'-trichlorobiphenyl co-treated with 2,5,2',5'-tetrachlorobiphenyl co-treated with 2,4,5,2',5'-pentachlorobiphenyl co-treated with 2,2',3',4,4',5-hexachlorobiphenyl co-treated with 2,4,5,2',4',5'-hexachlorobiphenyl co-treated with PCB 180] results in decreased expression of GPR165 mRNA (PMID 25510870)
- [2,4,4'-trichlorobiphenyl co-treated with 2,5,2',5'-tetrachlorobiphenyl co-treated with 2,4,5,2',5'-pentachlorobiphenyl co-treated with 2,2',3',4,4',5-hexachlorobiphenyl co-treated with 2,4,5,2',4',5'-hexachlorobiphenyl co-treated with PCB 180] results in decreased expression of GPR37 mRNA (PMID 25510870)
- [2,4,4'-trichlorobiphenyl co-treated with 2,5,2',5'-tetrachlorobiphenyl co-treated with 2,4,5,2',5'-pentachlorobiphenyl co-treated with 2,2',3',4,4',5-hexachlorobiphenyl co-treated with 2,4,5,2',4',5'-hexachlorobiphenyl co-treated with PCB 180] results in decreased expression of GPR75 mRNA (PMID 25510870)
- [2,4,4'-trichlorobiphenyl co-treated with 2,5,2',5'-tetrachlorobiphenyl co-treated with 2,4,5,2',5'-pentachlorobiphenyl co-treated with 2,2',3',4,4',5-hexachlorobiphenyl co-treated with 2,4,5,2',4',5'-hexachlorobiphenyl co-treated with PCB 180] results in increased expression of GPR82 mRNA (PMID 25510870)
- [2,4,4'-trichlorobiphenyl co-treated with 2,5,2',5'-tetrachlorobiphenyl co-treated with 2,4,5,2',5'-pentachlorobiphenyl co-treated with 2,2',3',4,4',5-hexachlorobiphenyl co-treated with 2,4,5,2',4',5'-hexachlorobiphenyl co-treated with PCB 180] results in increased expression of GPR88 mRNA (PMID 25510870)
- [2,4,4'-trichlorobiphenyl co-treated with 2,5,2',5'-tetrachlorobiphenyl co-treated with 2,4,5,2',5'-pentachlorobiphenyl co-treated with 2,2',3',4,4',5-hexachlorobiphenyl co-treated with 2,4,5,2',4',5'-hexachlorobiphenyl co-treated with PCB 180] results in decreased expression of GPRC5B mRNA (PMID 25510870)
- [2,4,4'-trichlorobiphenyl co-treated with 2,5,2',5'-tetrachlorobiphenyl co-treated with 2,4,5,2',5'-pentachlorobiphenyl co-treated with 2,2',3',4,4',5-hexachlorobiphenyl co-treated with 2,4,5,2',4',5'-hexachlorobiphenyl co-treated with PCB 180] results in decreased expression of GPRC5C mRNA (PMID 25510870)
- [2,4,4'-trichlorobiphenyl co-treated with 2,5,2',5'-tetrachlorobiphenyl co-treated with 2,4,5,2',5'-pentachlorobiphenyl co-treated with 2,2',3',4,4',5-hexachlorobiphenyl co-treated with 2,4,5,2',4',5'-hexachlorobiphenyl co-treated with PCB 180] results in increased expression of GPRIN3 mRNA (PMID 25510870)
- [2,4,4'-trichlorobiphenyl co-treated with 2,5,2',5'-tetrachlorobiphenyl co-treated with 2,4,5,2',5'-pentachlorobiphenyl co-treated with 2,2',3',4,4',5-hexachlorobiphenyl co-treated with 2,4,5,2',4',5'-hexachlorobiphenyl co-treated with PCB 180] results in decreased expression of GPX4 mRNA (PMID 25510870)
- [2,4,4'-trichlorobiphenyl co-treated with 2,5,2',5'-tetrachlorobiphenyl co-treated with 2,4,5,2',5'-pentachlorobiphenyl co-treated with 2,2',3',4,4',5-hexachlorobiphenyl co-treated with 2,4,5,2',4',5'-hexachlorobiphenyl co-treated with PCB 180] results in decreased expression of GPX6 mRNA (PMID 25510870)
- [2,4,4'-trichlorobiphenyl co-treated with 2,5,2',5'-tetrachlorobiphenyl co-treated with 2,4,5,2',5'-pentachlorobiphenyl co-treated with 2,2',3',4,4',5-hexachlorobiphenyl co-treated with 2,4,5,2',4',5'-hexachlorobiphenyl co-treated with PCB 180] results in decreased expression of GRAMD2A mRNA (PMID 25510870)
- [2,4,4'-trichlorobiphenyl co-treated with 2,5,2',5'-tetrachlorobiphenyl co-treated with 2,4,5,2',5'-pentachlorobiphenyl co-treated with 2,2',3',4,4',5-hexachlorobiphenyl co-treated with 2,4,5,2',4',5'-hexachlorobiphenyl co-treated with PCB 180] results in increased expression of GRAP2 mRNA (PMID 25510870)
- [2,4,4'-trichlorobiphenyl co-treated with 2,5,2',5'-tetrachlorobiphenyl co-treated with 2,4,5,2',5'-pentachlorobiphenyl co-treated with 2,2',3',4,4',5-hexachlorobiphenyl co-treated with 2,4,5,2',4',5'-hexachlorobiphenyl co-treated with PCB 180] results in increased expression of GREB1 mRNA (PMID 25510870)
- [2,4,4'-trichlorobiphenyl co-treated with 2,5,2',5'-tetrachlorobiphenyl co-treated with 2,4,5,2',5'-pentachlorobiphenyl co-treated with 2,2',3',4,4',5-hexachlorobiphenyl co-treated with 2,4,5,2',4',5'-hexachlorobiphenyl co-treated with PCB 180] results in decreased expression of GRIN2A mRNA (PMID 25510870)
- [2,4,4'-trichlorobiphenyl co-treated with 2,5,2',5'-tetrachlorobiphenyl co-treated with 2,4,5,2',5'-pentachlorobiphenyl co-treated with 2,2',3',4,4',5-hexachlorobiphenyl co-treated with 2,4,5,2',4',5'-hexachlorobiphenyl co-treated with PCB 180] results in increased expression of GRIN2B mRNA (PMID 25510870)
